Organism: Homo sapiens

Regulation collected from pathway and interaction resources:
PRKACA (cAMP-dependent protein kinase catalytic subunit alpha) acts on [this gene product] [HPRD, HPRD-phos, PhosphoPoint, PhosphoSite, iPTMnet, phosphoELM; PMID 8521865]
Signalling regulators without a cited paper, each acts on [this gene product]: PRKX, PRKY [HPRD, phosphoELM]
CDX2 (Homeobox protein CDX-2) induces transcription of [this gene product] [ARACNe-GTEx, DoRothEA-A, ExTRI, GEREDB, NTNU.Curated, PAZAR, TFactS, TFe, DoRothEA confidence A; PMID 10889158, 11283019, 11408257, 12060663, 16480684, 16574312, 17466947, 18005670, 20133952, 9679043]
HNF1A (Hepatocyte nuclear factor 1-alpha) induces transcription of [this gene product] [ExTRI, NTNU.Curated, TFactS; PMID 11408257, 12060663, 17466947, 8006012, 9806892]
CUX1 (Homeobox protein cut-like 1) represses transcription of [this gene product] [ExTRI, NTNU.Curated, Pavlidis2021; PMID 12101240, 20945532]
CUX1 (Protein CASP) represses transcription of [this gene product] [ExTRI, NTNU.Curated, Pavlidis2021; PMID 12101240, 20945532]
GATA4 (Transcription factor GATA-4) induces transcription of [this gene product] [ExTRI, NTNU.Curated, TFactS, TRRUST, DoRothEA confidence D; PMID 12060663, 22539995]
HNF1B (Hepatocyte nuclear factor 1-beta) induces transcription of [this gene product] [ExTRI, NTNU.Curated; PMID 8006012]
ONECUT1 (Hepatocyte nuclear factor 6) induces transcription of [this gene product] [ExTRI, NTNU.Curated; PMID 8887657]
PBX1 (Pre-B-cell leukemia transcription factor 1) induces transcription of [this gene product] [ExTRI, NTNU.Curated; PMID 16574312]
PDX1 (Pancreas/duodenum homeobox protein 1) represses transcription of [this gene product] [ExTRI, GEREDB, NTNU.Curated; PMID 9679043]
PIAS1 (E3 SUMO-protein ligase PIAS1) induces transcription of [this gene product] [TRRUST; PMID 22539995]
Small molecules without a cited paper, each acts on [this gene product]: 2733335, 5743 [CancerDrugsDB]
Phosphorylation at Ser7 by PRKACA [HPRD, KEA, phosphoELM; PMID 8521865]; PRKX [HPRD, phosphoELM]; PRKY [HPRD, phosphoELM]

Intercellular roles and location: intracellular, plasma membrane, transmembrane, transmembrane predicted

Target: SI
Identifier: P14410
Protein name: Sucrase-isomaltase, intestinal